Curated chemical-gene interactions, Comparative Toxicogenomics Database
Organism: Mus musculus

Effects on cell and tissue processes:
- [Diquat affects xanthine metabolic process] which results in increased abundance of the compound, in Kidney (PMID 36851058)

Compound: 3-methylxanthine (MeSH C029703)
